SCO-spondin
KEGG ortholog K24434
Symbol: SSPO

[Functional classification]
* KEGG Orthology (KO) > Brite Hierarchies > Protein families: signaling and cellular processes > Domain-containing proteins not elsewhere classified
* Domain-containing proteins not elsewhere classified > Thrombospondin domain-containing proteins > Other thrombospondin domain-containing proteins

[Genes in model organisms]
* Mus musculus (house mouse): Sspo
* Rattus norvegicus (rat): Sspo
* Danio rerio (zebrafish): sspo

[Cross-references]
* TC: 9.B.87.1.18

[References]
* Goncalves-Mendes N et al. Mouse SCO-spondin, a gene of the thrombospondin type 1 repeat (TSR) superfamily expressed in the brain. Gene 312:263-70 (2003) doi:10.1016/s0378-1119(03)00622-x
